CALML5
Organism: Homo sapiens
Identifier: Q9NZT1
Protein name: Calmodulin-like protein 5

Regulation collected from pathway and interaction resources:
1. Signalling regulators without a cited paper, each acts on CALML5: ATM [SPIKE]
2. Signalling regulators without a cited paper, each inhibits CALML5: PPP1CA, PPP1CB, PPP1CC, PPP1R3A, PPP1R3B, PPP1R3C, PPP1R3D [Wang]

Intercellular roles and location: ecm, intracellular